EZR+L1CAM
Organism: Homo sapiens

Ligands in cell-cell communication lists:
- L1CAM (Neural cell adhesion molecule L1): listed by CellPhoneDB v5, OmniPath ligrecextra; Adhesion by L1CAM; ligand-receptor